Enzyme: dihydroneopterin triphosphate diphosphatase
EC 3.6.1.67
Class: Hydrolases > Acting on acid anhydrides > In phosphorus-containing anhydrides
Systematic name: 7,8-dihydroneopterin 3'-triphosphate diphosphohydrolase
Also called: folQ (gene name); nudB (gene name); NUDT1 (gene name); dihydroneopterin triphosphate pyrophosphohydrolase

Reaction
  7,8-dihydroneopterin 3'-triphosphate + H2O = 7,8-dihydroneopterin 3'-phosphate + diphosphate

Reactions in KEGG
  7,8-Dihydroneopterin 3'-triphosphate + H2O <=> Dihydroneopterin phosphate + Diphosphate (R04638)

Substrates
  7,8-dihydroneopterin 3'-triphosphate; H2O

Products
  7,8-dihydroneopterin 3'-phosphate; diphosphate

Pathways
  Folate biosynthesis (map00790)
  Metabolic pathways (map01100)

Comment
  The enzyme participates in a folate biosynthesis pathway, which is found in bacteria, fungi, and plants. Requires Mg2+.

Orthologs
  dihydroneopterin triphosphate diphosphatase (nudB, ntpA, K08310): E. coli nudB
  dihydroneopterin triphosphate pyrophosphohydrolase (folQ, K19965)

History
  EC 3.6.1.67 created 2014

References
  Suzuki Y and Brown GM. The biosynthesis of folic acid. XII. Purification and properties of dihydroneopterin triphosphate pyrophosphohydrolase. J Biol Chem 249:2405-10 (1974) PMID:4362677
  O'Handley SF et al. Escherichia coli orf17 codes for a nucleoside triphosphate pyrophosphohydrolase member of the MutT family of proteins. Cloning, purification, and characterization of the enzyme. J Biol Chem 271:24649-54 (1996) PMID:8798731
  Klaus SM et al. A nudix enzyme removes pyrophosphate from dihydroneopterin triphosphate in the folate synthesis pathway of bacteria and plants. J Biol Chem 280:5274-80 (2005) PMID:15611104
  Gabelli SB et al. Structure and function of the E. coli dihydroneopterin triphosphate pyrophosphatase: a Nudix enzyme involved in folate biosynthesis. Structure 15:1014-22 (2007) PMID:17698004
